Organism: Rattus norvegicus
Source: PhosphoSitePlus regulatory sites

Modified sites with a known effect (1):
- Y848 phosphorylation: DIMHDSNyVSKGSTF | domain PK_Tyr_Ser-Thr | process: cell motility, induced; cell growth, induced | PMID 34858182

Protein: Pdgfra (platelet derived growth factor receptor alpha)
Protein type: EC 2.7.10.1; KINASE; Kinase, protein; Membrane protein, integral; Oncoprotein; Protein kinase, TK; Protein kinase, tyrosine (receptor)
UniProt: P20786
